Candidate Homo sapiens genes, from OCR of the figure and alias matching: SMAD3, SMAD4, SMAD2, SMURF1, RHOA, MTOR

Caption: Transmembrane signaling by TGF-β. Canonical TGF binds to TβR-III, with recruitment of TβR-I, resulting in activation of Smad 3/2 and 4 translocate to the nucleus to regulate TGF-β genes (left); The non-canonical TGF binds to TβR-II (or III with subsequent binding of II) through Smad-independent pathway including Par-6, NF-kB, PI3K is shown (right). Adapted from Taylor et al. [].
Paper: EMT in Breast Carcinoma—A Review. Joema Felipe Lima, et al. J Clin Med. 2016 Jul;5(7):65. PMC4961996, F2
Pathway figure: Transmembrane signaling by TGFB
